MNXR203505: 4alpha,5beta-5,20-epoxytax-11-ene-4,9-diol 9-dehydrogenase

Reaction: 2-oxoglutarate + 4alpha,5beta-5,20-epoxytax-11-ene-4,9-diol + O2 = CO2 + 4alpha-hydroxy-5beta-5,20-epoxytax-11-en-9-one + succinate + H2O
Mass and charge balanced.
Compounds:
- 2-oxoglutarate (MNXM1368744; chebi:16810), C5H4O5, charge -2, SMILES O=C([O-])CCC(=O)C(=O)[O-]
- 4alpha,5beta-5,20-epoxytax-11-ene-4,9-diol (MNXM1410628; chebi:229708), C20H32O3, charge 0, SMILES CC1=C2C[C@H](O)[C@]3(C)CC[C@H]4OC[C@@]4(O)[C@H]3C[C@H](CC1)C2(C)C
- O2 (MNXM735438; chebi:15379), O2, charge 0, SMILES O=O
- CO2 (MNXM13; chebi:16526), CO2, charge 0, SMILES O=C=O
- 4alpha-hydroxy-5beta-5,20-epoxytax-11-en-9-one (MNXM1411961; chebi:232081), C20H30O3, charge 0, SMILES CC1=C2CC(=O)[C@]3(C)CC[C@H]4OC[C@@]4(O)[C@H]3C[C@H](CC1)C2(C)C
- succinate (MNXM25; chebi:30031), C4H4O4, charge -2, SMILES O=C([O-])CCC(=O)[O-]
- H2O (WATER; mnx:WATER), H2O, charge 0, SMILES [H]O[H]
EC numbers: 1.14.20.16 (4alpha,5beta-5,20-epoxytax-11-ene-4,9-diol 9-dehydrogenase)

The same reaction in each source database:
- Rhea 82111: 4alpha,5beta-5,20-epoxytax-11-ene-4,9-diol + 2-oxoglutarate + O2 = 4alpha-hydroxy-5beta-5,20-epoxytax-11-en-9-one + succinate + CO2 + H2O
